One subsystem of iCW773R, a genome-scale metabolic model of Corynebacterium glutamicum ATCC 13032: 21 reactions and 28 genes.
The model file names no subsystems; reactions are grouped by the subsystem or pathway that their identifiers have in BiGG, VMH, KEGG or MetaCyc, so a group may be only a fragment of its pathway.

- 4-Aminobutanoate + 2-Oxoglutarate -> L-Glutamate + Succinic semialdehyde in the cytosol. 4-aminobutyrate transaminase (EC 2.6.1.19), encoded by gabT.
- Acetyl-CoA + L-Glutamate -> N-Acetyl-L-glutamate + CoA + H+ in the cytosol. N-acetylglutamate synthase (EC 2.3.1.1), encoded by argJ.
- N-Acetyl-L-glutamate + ATP -> N-Acetyl-L-glutamyl 5-phosphate + ADP in the cytosol. acetylglutamate kinase (EC 2.7.2.8), encoded by Cgl1396.
- N-Acetyl-L-glutamate 5-semialdehyde + NADP+ + Phosphate <-> N-Acetyl-L-glutamyl 5-phosphate + H+ + NADPH in the cytosol. N-acetyl-g-glutamyl-phosphate reductase (EC 1.2.1.38), encoded by argC.
- N2-Acetyl-L-ornithine + 2-Oxoglutarate <-> N-Acetyl-L-glutamate 5-semialdehyde + L-Glutamate in the cytosol. acetylornithine transaminase (EC 2.6.1.11), encoded by CGL_RS06980.
- ATP + L-Glutamate -> ADP + L-Glutamate 5-phosphate in the cytosol. glutamate 5-kinase (EC 2.7.2.11), encoded by proB.
- L-Glutamate 5-phosphate + H+ + NADPH -> L-Glutamate 5-semialdehyde + NADP+ + Phosphate in the cytosol. glutamate-5-semialdehyde dehydrogenase (EC 1.2.1.41), encoded by CGL_RS11670.
- L-Glutamate 5-semialdehyde -> 1-Pyrroline-5-carboxylate + H2O + H+ in the cytosol. L-glutamate 5-semialdehyde dehydratase (spontaneous), no gene assigned.
- 1-Pyrroline-5-carboxylate + 2 H2O + NAD+ -> L-Glutamate + H+ + NADH in the cytosol. 1-pyrroline-5-carboxylate dehydrogenase (EC 1.2.1.88), encoded by Cgl0099.
- 1-Pyrroline-5-carboxylate + 2 H+ + NADPH -> NADP+ + L-Proline in the cytosol. pyrroline-5-carboxylate reductase (EC 1.5.1.2), encoded by proC.
- FAD + L-Proline -> 1-Pyrroline-5-carboxylate + FADH2 + H+ in the cytosol. Proline dehydrogenase (EC 1.5.99.8), encoded by Cgl0099.
- H2O + NADP+ + Succinic semialdehyde -> 2 H+ + NADPH + Succinate in the cytosol. succinate-semialdehyde dehydrogenase (NADP) (EC 1.2.1.16), encoded by CGL_RS00285 or CGL_RS02460 or CGL_RS13525.
- N2-Acetyl-L-ornithine + H2O -> Acetate + Ornithine in the cytosol. acetylornithine deacetylase (EC 3.5.1.16), encoded by CGL_RS14090.
- Carbamoyl phosphate + Ornithine <-> L-Citrulline + H+ + Phosphate in the cytosol. ornithine carbamoyltransferase (EC 2.1.3.3), encoded by argF.
- L-Aspartate + ATP + L-Citrulline -> AMP + N(omega)-(L-Arginino)succinate + H+ + Diphosphate in the cytosol. argininosuccinate synthase (EC 6.3.4.5), encoded by CGL_RS06995.
- N(omega)-(L-Arginino)succinate <-> L-Arginine + Fumarate in the cytosol. argininosuccinate lyase (EC 4.3.2.1), encoded by argH.
- H2O + L-Prolinylglycine -> Glycine + L-Proline in the cytosol. aminopeptidase (pro-gly) (EC 3.4.11.2), encoded by pepN or CGL_RS10940.
- 2 ATP + L-Glutamine + H2O + Bicarbonate -> 2 ADP + Carbamoyl phosphate + L-Glutamate + 2 H+ + Phosphate in the cytosol. carbamoyl-phosphate synthase (glutamine-hydrolysing) (EC 6.3.5.5), encoded by carB and carA.
- S-Adenosylmethioninamine + Putrescine -> 5-Methylthioadenosine + H+ + Spermidine in the cytosol. spermidine synthase (EC 2.5.1.16), encoded by CGL_RS13465.
- Acetyl-CoA + Spermidine -> N1-Acetylspermidine + CoA + H+ in the cytosol. Spermidine acetyltransferase (EC 2.3.1.57), encoded by CGL_RS06165.
- Acetyl-CoA + Spermidine -> CoA + H+ + N8-Acetylspermidine in the cytosol. Spermidine acetyltransferase (N8) (EC 2.3.1.57), encoded by CGL_RS00650 or CGL_RS00930 or Cgl0536 or CGL_RS02860 or cg1175 or Cgl2739.

Subsystem: Arginine and proline metabolism